# Butanal
KEGG compound C01412
Also called: Butyraldehyde

## Properties
* Formula: C4H8O
* Exact mass: 72.0575
* Mol weight: 72.11

## Reactions
* Butanal + CoA + NAD+ <=> Butanoyl-CoA + NADH + H+ (R01172, EC 1.2.1.10, 1.2.1.57)
* Butanal + CoA + NADP+ <=> Butanoyl-CoA + NADPH + H+ (R01173, EC 1.2.1.57)
* Butanal + NADH + H+ <=> 1-Butanol + NAD+ (R03544, EC 1.1.1.-)
* Butanal + NADPH + H+ <=> 1-Butanol + NADP+ (R03545, EC 1.1.1.-)
* 1-Butanol + Ferricytochrome c <=> Butanal + Ferrocytochrome c + H+ (R11343, EC 1.1.2.9)
* 1-Butanol + Quinone <=> Butanal + Hydroquinone (R11344, EC 1.1.5.11)

## Pathways
* Butanoate metabolism (map00650)
* Metabolic pathways (map01100)
* Microbial metabolism in diverse environments (map01120)

## Cross-references
* CAS: 123-72-8
* PubChem: 4600
* NIKKAJI: J2.501A
